A mathematical model


Rules and equations
- d(delta_L_pec)/dt = v_cc
- L_mtc = {0.29 if time <= 1; 0.22 if time > 1 and time < 5; otherwise 0.19}
- delta_L_sec = L_mtc - delta_L_pec - L_mslack
- f_sec = {F_1 / (exp(k_sh) - 1) * (exp(k_sh * delta_L_sec / delta_L_sec1) - 1) if delta_L_sec > 0 and delta_L_sec < delta_L_sec1; F_1 + k * (delta_L_sec - delta_L_sec1) if delta_L_sec <= delta_L_sec1}
- f_pec = {k_1 * (exp(k_2 * delta_L_pec) - 1) if delta_L_pec > 0; 0 if delta_L_pec <= 0}
- f_L = {f_c / (L_2 - L_1) * (delta_L_pec - L_1) if delta_L_pec >= L_1 and delta_L_pec <= L_2; (1 - f_c) / (-L_2) * (delta_L_pec - L_2) if delta_L_pec > L_2 and delta_L_pec <= 0; 1 if delta_L_pec > 0 and delta_L_pec <= L_3; (-1) / (L_4 - L_3) * (delta_L_pec - L_3) if delta_L_pec > L_3 and delta_L_pec <= L_4}
- v_cc = 1 / f_v * (f_sec - f_pec) / (A * f_L * F_im)
- f_v = (v_max - v_cc) / (v_max + v_cc * curv)

Parameters
L_1 = -23; L_2 = -14; L_3 = 2; L_4 = 19; f_c = 0.49; v_max = -141; curv = 5.8; k_1 = 0.012; k_2 = 0.317; F_1 = 4.1; d_LSEC1 = 4.1; k_sh = 3.3
L_m = 0.3; F_im = 18.1; tau = 0.006; delta_L_sec1 = 4.1; delta_L_pec = 0.2; k = 3.5; A = 1; L_mslack = 0.3

This is Siebert2008_MuscleContraction_CCSEC (BioModels MODEL1006230120).

Publication: PMID 18049823

This a model from the article:
Nonlinearities make a difference: comparison of two common Hill-type models with real muscle.
Siebert T, Rode C, Herzog W, Till O, Blickhan R. Biol Cybern 2008 Feb;98(2):133-43 18049823 ,
Abstract:
Compared to complex structural Huxley-type models, Hill-type models phenomenologically describe muscle contraction using only few state variables. The Hill-type models dominate in the ever expanding field of musculoskeletal simulations for simplicity and low computational cost. Reasonable parameters are required to gain insight into mechanics of movement. The two most common Hill-type muscle models used contain three components. The series elastic component is connected in series to the contractile component. A parallel elastic component is either connected in parallel to both the contractile and the series elastic component (model [CC+SEC]), or is connected in parallel only with the contractile component (model [CC]). As soon as at least one of the components exhibits substantial nonlinearities, as, e.g., the contractile component by the ability to turn on and off, the two models are mechanically different. We tested which model ([CC+SEC] or [CC]) represents the cat soleus better. Ramp experiments consisting of an isometric and an isokinetic part were performed with an in situ cat soleus preparation using supramaximal nerve stimulation. Hill-type models containing force-length and force-velocity relationship, excitation-contraction coupling and series and parallel elastic force-elongation relations were fitted to the data. To test which model might represent the muscle better, the obtained parameters were compared with experimentally determined parameters. Determined in situations with negligible passive force, the force-velocity relation and the series elastic component relation are independent of the chosen model. In contrast to model [CC+SEC], these relations predicted by model [CC] were in accordance with experimental relations. In conclusion model [CC] seemed to better represent the cat soleus contraction dynamics and should be preferred in the nonlinear regression of muscle parameters and in musculoskeletal modeling.
This model was taken from the CellML repository and automatically converted to SBML.
The original model was: Siebert T, Rode C, Herzog W, Till O, Blickhan R. (2008) - version=1.0
The original CellML model was created by:
Paul Harrington
The University of Auckland